Mechanism diagram of mitochondrial oxidative stress, apoptosis, calcium homeostasis, DAMPs
Decoding mitochondrial signaling: neutrophil-tumor cell crosstalk in orchestrating cancer progression. Qian Shen, et al. J Transl Med. 2026;24(NA). PMC13015078, F3

Mechanism diagram of mitochondrial oxidative stress, apoptosis, calcium homeostasis, DAMPs. ROS in mitochondrial oxidative stress is mainly produced by superoxide anions generated during the etc process and cleared by the enzyme defense system (sod, cat, gr, and GPx) and the non-enzyme defense system (vitamin e, C, and GSH), mitochondria-induced apoptosis is initiated by the pro-apoptotic protein Bax, which triggers MOMP. This event promotes the massive release of pro-apoptotic factors from mitochondria, subsequently initiating the caspase cascade. The activation of this cascade leads to oligonucleosomal DNA fragmentation, ultimately resulting in cellular apoptosis. Bcl-2, bcl-xL, and IAPs can suppress apoptotic processes. Smac/Diablo and Omi/HtrA2 are capable of reversing the apoptosis-inhibiting effect exerted by IAPs, mitochondria take up Ca2+ via VDACs localized on the OMM and MCU on the IMM, and extrude Ca2+ through ion exchange mechanisms, thereby dynamically regulating mitochondrial Ca2+ concentration, genetic materials (mtDNA, mtRNA), metabolites (ATP, succinate, and ROS), and proteins (NFPs, cyt C) released during mitochondrial lytic cell death can regulate cellular functions through immune, inflammatory, and other pathways

Candidate Homo sapiens genes, from OCR of the figure and alias matching: ENDOG, CAT, DIABLO, BAX, APAF1, MICU1, LETM1, MCU, TBK1, CGAS, MYD88, TLR9, TFAM, AIM2
